partial TCA cycle (obligate autotrophs) (MetaCyc pathway; reactions matched in BKMS-react)

- fumarate hydratase (EC 4.2.1.2) [Homo sapiens FH; Mus musculus Fh; Saccharomyces cerevisiae S288C FUM1; Escherichia coli K-12 fumA, fumB, fumC, fumD, fumE; Arabidopsis thaliana FUM1, FUM2; Bacillus subtilis subsp. subtilis str. 168 fumC]; (S)-2-methylmalate dehydratase (EC 4.2.1.34): (S)-malate = fumarate + H2O
   note: natural substrates
   ids: KEGG R01082; MetaCyc FUMHYDR-RXN; SABIO-RK 256; BRENDA BR3389
- malate dehydrogenase (quinone) (EC 1.1.5.4) [Escherichia coli K-12 mqo]: electron-transfer quinone + (S)-malate = electron-transfer quinol + oxaloacetate
   note: natural substrates
   ids: MetaCyc MALATE-DEHYDROGENASE-ACCEPTOR-RXN
- citrate (Si)-synthase (EC 2.3.3.1) [Homo sapiens CS; Mus musculus Cs; Saccharomyces cerevisiae S288C CIT1, CIT3]; homocitrate synthase (EC 2.3.3.14) [Saccharomyces cerevisiae S288C LYS20, LYS21]; citrate synthase (unknown stereospecificity) (EC 2.3.3.16) [Saccharomyces cerevisiae S288C CIT2; Escherichia coli K-12 gltA, prpC; Arabidopsis thaliana CSY1, CSY2, CSY3, CSY4, CSY5; Bacillus subtilis subsp. subtilis str. 168 citZ, citA, mmgD]; citrate (Re)-synthase (EC 2.3.3.3): acetyl-CoA + H2O + oxaloacetate = citrate + CoA
   note: (pro-S)-carboxymethyl-forming (ec 2.3.3.1)   (pro-R)-carboxymethyl-forming (ec 2.3.3.3)   unknown stereospecificity (ec 2.3.3.16); The mammalian citrate synthase is located solely in the mitochondrial matrix. Citrate enters the mitochondrial matrix to react with the enzyme. Experiments done in rat liver indicate that this reaction is physiologically irreversible |CITS: [7060582]|. The reaction occurs in peroxisome in fungi |CITS: [1897942]| and plants |CITS: [15923350]| and in bacterial cytosol |CITS: [4211224]|.; natural substrates
   ids: KEGG R00351; MetaCyc CITSYN-RXN; SABIO-RK 267; BRENDA BR44118
- isocitrate dehydrogenase (NADP+) (EC 1.1.1.42) [Homo sapiens IDH1, IDH2; Mus musculus Idh1, Idh2; Saccharomyces cerevisiae S288C IDP2, IDP3, IDP1; Escherichia coli K-12 icd; Arabidopsis thaliana CICDH, At5g14590, ICDH; Bacillus subtilis subsp. subtilis str. 168 icd]: D-isocitrate + NADP+ = 2-oxoglutarate + CO2 + NADPH
   note: natural substrates
   ids: MetaCyc ISOCITDEH-RXN; SABIO-RK 14842,15247; BRENDA BS370920
- succinate dehydrogenase (EC 1.3.5.1) [Homo sapiens SDHA, SDHB; Mus musculus Sdha, Sdhb; Saccharomyces cerevisiae S288C SDH1, SDH2, YJL045W; Escherichia coli K-12 frdA, frdB, sdhA, sdhB; Arabidopsis thaliana SDH1-1, SDH1-2, SDH2-1, SDH2-2, SDH2-3; Bacillus subtilis subsp. subtilis str. 168 sdhA, sdhB]: electron-transfer quinone + succinate = electron-transfer quinol + fumarate
   note: natural substrates
   ids: MetaCyc RXN-14971
- phosphoenolpyruvate carboxylase (EC 4.1.1.31) [Escherichia coli K-12 ppc; Arabidopsis thaliana PPC1, PPC2, PPC3, PPC4]: phosphate + oxaloacetate = phosphoenolpyruvate + HCO3-
   note: natural substrates
   ids: MetaCyc PEPCARBOX-RXN; BRENDA BR290
- 2-methylcitrate dehydratase (2-methyl-trans-aconitate forming) (EC 4.2.1.117); aconitate hydratase (EC 4.2.1.3) [Homo sapiens ACO1, ACO2; Mus musculus Aco1, Aco2; Saccharomyces cerevisiae S288C ACO1; Escherichia coli K-12 acnA, acnB, prpD; Arabidopsis thaliana ACO1, ACO2, ACO3; Bacillus subtilis subsp. subtilis str. 168 citB]; no enzyme assigned: citrate = cis-aconitate + H2O
   note: natural substrates
   ids: KEGG R01325; MetaCyc ACONITATEDEHYDR-RXN; SABIO-RK 268; BRENDA BR419
- no enzyme assigned: cis-aconitate + H2O = D-threo-isocitrate
   note: natural substrates
   ids: MetaCyc ACONITATEHYDR-RXN
Gene names in square brackets are Swiss-Prot proteins with that EC number.